Reaction: (6aS,11aS)-2-dimethylallyl-3,6a,9-trihydroxypterocarpan (MNXM1510) + [Reduced NADPH---hemoprotein reductase] (MNXM728239) + O2 (MNXM735438) = [Oxidized NADPH---hemoprotein reductase] (MNXM729103) + glyceollin II (MNXM737140) + 2 H2O (WATER)
Not balanced or not checked.
Compounds:
- (6aS,11aS)-2-dimethylallyl-3,6a,9-trihydroxypterocarpan (MNXM1510; chebi:50118), C20H20O5, charge 0, SMILES CC(C)=CCC1=CC2=C(C=C1O)OC[C@@]1(O)C3=C(C=C(O)C=C3)O[C@@H]21
- [Reduced NADPH---hemoprotein reductase] (MNXM728239; keggC:C03024)
- O2 (MNXM735438; chebi:15379), O2, charge 0, SMILES O=O
- [Oxidized NADPH---hemoprotein reductase] (MNXM729103; keggC:C03161)
- glyceollin II (MNXM737140; chebi:52127), C20H18O5, charge 0, SMILES CC1(C)C=CC2=CC3=C(C=C2O1)OC[C@@]1(O)C2=C(C=C(O)C=C2)O[C@@H]31
- H2O (WATER; mnx:WATER), H2O, charge 0, SMILES [H]O[H]

The same reaction in each source database:
- KEGG: Glyceocarpin + [Reduced NADPH---hemoprotein reductase] + Oxygen <=> (-)-Glyceollin II + [Oxidized NADPH---hemoprotein reductase] + 2 H2O

Names: 2-dimethylallyl-(6aS,11aS)-3,6a,9-trihydroxypterocarpan,[reduced NADPH---hemoprotein reductase]:oxygen oxidoreductase (cyclizing); glyceollin synthase
EC numbers: 1.14.14.135 (glyceollin synthase)
Source identifiers: KEGG R07195
MetaNetX MNXR149783
